Type: protein
Organism: Homo sapiens

Curated causal relations that act on it:
- JAKMIP1 (Janus kinase and microtubule-interacting protein 1) stabilizes [this protein] by binding.
  Evidence (PMID 15277531; Homo sapiens, JURKAT cell): In Jamip1, the N-terminal region mediates the association with microtubules, when highly expressed, N-ter drastically affects the organization of microtubules that appear to be bundled, stabilized against the depolymerizing effect of nocodazole, and enriched in acetylated tubulin.
- NUMA1 (Nuclear mitotic apparatus protein 1) up-regulates [this protein] by binding.
  Evidence (PMID 11956313; Homo sapiens): Direct binding of numa to tubulin is mediated by a novel sequence motif in the tail domain that bundles and stabilizes microtubules.
- YAP/TAZ (protein family) increases the expression of [this protein] by transcriptional regulation (indirect).
  Evidence (PMID 30224758): By gene expression, exogenous YAP turns on its targets, but not in cells treated with JQ1 or depleted of BET-proteins (Fig. 3b and Supplementary Fig. 3e), indicating that BRD4 operates downstream of YAP/TAZ.
- YAP1 (Transcriptional coactivator YAP1) increases the expression of [this protein] by transcriptional regulation (indirect).
  Evidence (PMID 30224758; MCF-10A cell): By gene expression, exogenous YAP turns on its targets, but not in cells treated with JQ1 or depleted of BET-proteins (Fig. 3b and Supplementary Fig. 3e), indicating that BRD4 operates downstream of YAP/TAZ.
- Vincristine sulfate (chemical) down-regulates the activity of [this protein] by chemical inhibition.
  Evidence (PMID 30599272; Homo sapiens): Vincristine is commonly administered as an effective anti-brain tumor drug. Vincristine treatment also impaired the microtubule-associated protein tubulin, and fibronectin, and downregulated MMP10 activity.
- vincaleukoblastine sulfate (chemical) down-regulates the activity of [this protein] by chemical inhibition.
  Evidence (PMID 15579115; Homo sapiens): Tubulin binding molecules have generated considerable interest after the successful introduction of the taxanes into clinical oncology and the widespread use of the vinca alkaloids vincristine and vinblastine. These compounds inhibit cell mitosis by binding to the protein tubulin in the mitotic spindle and preventing polymerization into the MTs.
- vinorelbine L-tartrate (chemical) down-regulates the activity of [this protein] by chemical inhibition.
  Evidence (PMID 7740336; Homo sapiens): Vinorelbine (Navelbine; Burroughs Wellcome Co, Research Triangle Park, NC; Pierre Fabre Médicament, Paris, France) and paclitaxel (Taxol; Bristol-Myers Oncology, Princeton, NJ) as single-agent therapy exhibit good activity in breast and lung cancers. Because these agents bind to distinct sites on tubulin and affect microtubules in opposite ways, a pilot study was conducted of the combination of vinorelbine and paclitaxel in patients with metastatic breast cancer or lung cancer who were refractory to first-line chemotherapy.

Regulated entity: TUBB
Identifier: P07437
Protein name: Tubulin beta chain